Phosphorylation of CLOCK, acetylation of BMAL1 (ARNTL) at target gene promoters

Organism: Homo sapiens
Source: Reactome R-HSA-9931512

Part of: Circadian clock

After phosphorylated BMAL1:CLOCK heterodimers bind E-box elements in the promoters of target genes, CLOCK acetylates BMAL1 (inferred from mouse homologs in Hirayama et al. 2007) and becomes hyperphosphorylated through an incompletely characterized mechanism (inferred from the mouse homolog in Yoshitane et al. 2009, Robles et al. 2017). The hyperphosphorylation appears to both increase transcriptional activation activity and increase proteolytic degradation of CLOCK.
Evidence (PubMed): 27818261, 19414601, 18075593

Steps in order:

(1) p-T451,T461-CLOCK is phosphorylated on serines-440,441,446
An unidentified kinase or kinases phosphorylates three serine residues (S440, S441, S446) of CLOCK (inferred from the mouse homolog).
Inputs: p-S90-BMAL1:p-T451,T461-CLOCK:target gene + 3 ATP
Outputs: 3 ADP + p-S90-BMAL1:p-T451,T461,S440,S441,S446-CLOCK:target gene
Takes place in: nucleoplasm
Where:
  p-S90-BMAL1:p-T451,T461-CLOCK:target gene = any of p-S90-ARNTL:p-T451,T461-CLOCK:MLL1:CRY1 gene, p-S90-BMAL1:p-T451,T461-CLOCK:CBP:MLL1:CRY2 gene, p-S90-BMAL1:p-T451,T461-CLOCK:CBP:MLL1:NR1D1 gene, p-S90-ARNTL:p-T451,T461-CLOCK:CBP:MLL1:PER1 gene, p-S90-ARNTL:p-T451,T461-CLOCK:CBP:MLL1:PER2 gene, p-S90-ARNTL:p-T451,T461-CLOCK:CBP:MLL1:PER3 gene, p-S90-BMAL1:p-T451,T461-CLOCK:RORA gene
  p-S90-ARNTL:p-T451,T461-CLOCK:MLL1:CRY1 gene = complex of 2 p-S90-BMAL1:p-T451,T461-CLOCK, CRY1 gene, KMT2A
  p-S90-BMAL1:p-T451,T461-CLOCK = complex of p-S90-BMAL1, p-T451,T461-CLOCK
  p-S90-BMAL1: with O-phospho-L-serine at 90
  p-T451,T461-CLOCK: with O-phospho-L-threonine at 451, O-phospho-L-threonine at 461
  p-S90-BMAL1:p-T451,T461-CLOCK:CBP:MLL1:CRY2 gene = complex of 2 p-S90-BMAL1:p-T451,T461-CLOCK, CRY2 gene, CREBBP, KMT2A
  p-S90-BMAL1:p-T451,T461-CLOCK:CBP:MLL1:NR1D1 gene = complex of 2 p-S90-BMAL1:p-T451,T461-CLOCK, CREBBP, NR1D1 gene, KMT2A
  p-S90-ARNTL:p-T451,T461-CLOCK:CBP:MLL1:PER1 gene = complex of 4 p-S90-BMAL1:p-T451,T461-CLOCK, CREBBP, PER1 gene, KMT2A
  p-S90-ARNTL:p-T451,T461-CLOCK:CBP:MLL1:PER2 gene = complex of 2 p-S90-BMAL1:p-T451,T461-CLOCK, CREBBP, PER2 gene, KMT2A
  p-S90-ARNTL:p-T451,T461-CLOCK:CBP:MLL1:PER3 gene = complex of 3 p-S90-BMAL1:p-T451,T461-CLOCK, CREBBP, PER3 gene, KMT2A
  p-S90-BMAL1:p-T451,T461-CLOCK:RORA gene = complex of p-S90-BMAL1:p-T451,T461-CLOCK, RORA gene
  p-S90-BMAL1:p-T451,T461,S440,S441,S446-CLOCK:target gene = any of p-S90-ARNTL:p-T451,T461,S440,S441,S446-CLOCK:MLL1:CRY1 gene, p-S90-BMAL1:p-T451,T461,S440,S441,S446-CLOCK:CBP:MLL1:CRY2 gene, p-S90-ARNTL:p-T451,T461,S440,S441,S446-CLOCK:CBP:MLL1:NR1D1 gene, p-S90-ARNTL:p-T451,T461,S440,S441,S446-CLOCK:CBP:MLL1:PER1 gene, p-S90-ARNTL:p-T451,T461,S440,S441,S446-CLOCK:CBP:MLL1:PER2 gene, p-S90-ARNTL:p-T451,T461,S440,S441,S446-CLOCK:CBP:MLL1:PER3 gene, p-S90-BMAL1:p-T451,T461,S440,S441,S446-CLOCK:RORA gene
  p-S90-ARNTL:p-T451,T461,S440,S441,S446-CLOCK:MLL1:CRY1 gene = complex of 2 p-S90-BMAL1:p-T451,T461,S440,S441,S446-CLOCK, CRY1 gene, KMT2A
  p-S90-BMAL1:p-T451,T461,S440,S441,S446-CLOCK = complex of p-S90-BMAL1, p-T451,T461,S440,S441,S446-CLOCK
  p-T451,T461,S440,S441,S446-CLOCK: with O-phospho-L-threonine at 451, O-phospho-L-threonine at 461, O-phospho-L-serine at 440, O-phospho-L-serine at 441, O-phospho-L-serine at 446
  p-S90-BMAL1:p-T451,T461,S440,S441,S446-CLOCK:CBP:MLL1:CRY2 gene = complex of 2 p-S90-BMAL1:p-T451,T461,S440,S441,S446-CLOCK, CRY2 gene, CREBBP, KMT2A
  p-S90-ARNTL:p-T451,T461,S440,S441,S446-CLOCK:CBP:MLL1:NR1D1 gene = complex of 2 p-S90-BMAL1:p-T451,T461,S440,S441,S446-CLOCK, CREBBP, NR1D1 gene, KMT2A
  p-S90-ARNTL:p-T451,T461,S440,S441,S446-CLOCK:CBP:MLL1:PER1 gene = complex of 4 p-S90-BMAL1:p-T451,T461,S440,S441,S446-CLOCK, CREBBP, PER1 gene, KMT2A
  p-S90-ARNTL:p-T451,T461,S440,S441,S446-CLOCK:CBP:MLL1:PER2 gene = complex of 2 p-S90-BMAL1:p-T451,T461,S440,S441,S446-CLOCK, CREBBP, PER2 gene, KMT2A
  p-S90-ARNTL:p-T451,T461,S440,S441,S446-CLOCK:CBP:MLL1:PER3 gene = complex of 3 p-S90-BMAL1:p-T451,T461,S440,S441,S446-CLOCK, CREBBP, PER3 gene, KMT2A
  p-S90-BMAL1:p-T451,T461,S440,S441,S446-CLOCK:RORA gene = complex of p-S90-BMAL1:p-T451,T461,S440,S441,S446-CLOCK, RORA gene
Follows, from another pathway: p-S90-BMAL1:p-T451,T461-CLOCK,p-NPAS2 and coactivators bind the CRY1 gene (in Phosphorylated BMAL1:CLOCK (ARNTL:CLOCK) activates expression of core clock genes); p-S90-BMAL1:p-T451,T461-CLOCK and coactivators bind the CRY2 gene (in Phosphorylated BMAL1:CLOCK (ARNTL:CLOCK) activates expression of core clock genes); p-S90-BMAL1:p-T451,T461-CLOCK,p-NPAS2 and coactivators bind the PER1 gene (in Phosphorylated BMAL1:CLOCK (ARNTL:CLOCK) activates expression of core clock genes); p-S90-BMAL1:p-T451,T461-CLOCK,p-NPAS2 and coactivators bind the PER2 gene (in Phosphorylated BMAL1:CLOCK (ARNTL:CLOCK) activates expression of core clock genes); p-S90-BMAL1:p-T451,T461-CLOCK and coactivators bind the PER3 gene (in Phosphorylated BMAL1:CLOCK (ARNTL:CLOCK) activates expression of core clock genes); p-S90-BMAL1:p-T451,T461-CLOCK and coactivators bind the NR1D1 (REV-ERBA) gene (in Phosphorylated BMAL1:CLOCK (ARNTL:CLOCK) activates expression of core clock genes); p-S90-BMAL1:p-T451,T461-CLOCK binds the RORA gene (in Phosphorylated BMAL1:CLOCK (ARNTL:CLOCK) activates expression of core clock genes)
Leads to: step 2

(2) CLOCK acetylates BMAL1 on lysine-538
CLOCK in the BMAL1:CLOCK heterodimer acetylates lysine-538 of BMAL1 (inferred from mouse homologs). The acetylation reaction occurs in the evening at the time when transactivation by BMAL1:CLOCK declines (inferred from mouse homologs). The acetylation is required for efficient interaction with the CRY:PER:kinase complex that represses BMAL1:CLOCK activity (inferred from mouse homologs).
Inputs: p-S90-BMAL1:p-T451,T461,S440,S441,S446-CLOCK:target gene + Ac-CoA
Outputs: p-S90,Ac-K538-BMAL1:p-T451,T461,S440,S441,S446-CLOCK:target gene + CoA
Takes place in: nucleoplasm
Enzyme or catalyst: p-S90-BMAL1:p-T451,T461,S440,S441,S446-CLOCK:target gene, protein-lysine-acetyltransferase activity (active unit: p-T451,T461,S440,S441,S446-CLOCK) (EC 2.3.1.48)
Where:
  Ac-CoA = acetyl-CoA(4-)
  p-S90,Ac-K538-BMAL1:p-T451,T461,S440,S441,S446-CLOCK:target gene = any of p-S90,Ac-K538-ARNTL:p-T451,T461,S440,S441,S446-CLOCK:MLL1:CRY1 gene, p-S90,Ac-K538-BMAL1:p-T451,T461,S440,S441,S446-CLOCK:CBP:MLL1:CRY2 gene, p-S90,Ac-K538-ARNTL:p-T451,T461,S440,S441,S446-CLOCK:CBP:MLL1:PER1 gene, p-S90,Ac-K538-ARNTL:p-T451,T461,S440,S441,S446-CLOCK:CBP:MLL1:PER2 gene, p-S90,Ac-K538-ARNTL:p-T451,T461,S440,S441,S446-CLOCK:CBP:MLL1:PER3 gene, p-S90,Ac-K538-ARNTL:p-T451,T461,S440,S441,S446-CLOCK:CBP:MLL1:NR1D1 gene, p-S90,Ac-K538-BMAL1:p-T451,T461,S440,S441,S446-CLOCK:RORA gene
  p-S90,Ac-K538-ARNTL:p-T451,T461,S440,S441,S446-CLOCK:MLL1:CRY1 gene = complex of 2 p-S90,Ac-K538-BMAL1:p-T451,T461,S440,S441,S446-CLOCK, CRY1 gene, KMT2A
  p-S90,Ac-K538-BMAL1:p-T451,T461,S440,S441,S446-CLOCK = complex of p-S90,Ac-K538-BMAL1, p-T451,T461,S440,S441,S446-CLOCK
  p-S90,Ac-K538-BMAL1: with O-phospho-L-serine at 90, N6-acetyl-L-lysine at 538
  p-S90,Ac-K538-BMAL1:p-T451,T461,S440,S441,S446-CLOCK:CBP:MLL1:CRY2 gene = complex of 2 p-S90,Ac-K538-BMAL1:p-T451,T461,S440,S441,S446-CLOCK, CRY2 gene, CREBBP, KMT2A
  p-S90,Ac-K538-ARNTL:p-T451,T461,S440,S441,S446-CLOCK:CBP:MLL1:PER1 gene = complex of 4 p-S90,Ac-K538-BMAL1:p-T451,T461,S440,S441,S446-CLOCK, CREBBP, PER1 gene, KMT2A
  p-S90,Ac-K538-ARNTL:p-T451,T461,S440,S441,S446-CLOCK:CBP:MLL1:PER2 gene = complex of 2 p-S90,Ac-K538-BMAL1:p-T451,T461,S440,S441,S446-CLOCK, CREBBP, PER2 gene, KMT2A
  p-S90,Ac-K538-ARNTL:p-T451,T461,S440,S441,S446-CLOCK:CBP:MLL1:PER3 gene = complex of 3 p-S90,Ac-K538-BMAL1:p-T451,T461,S440,S441,S446-CLOCK, CREBBP, PER3 gene, KMT2A
  p-S90,Ac-K538-ARNTL:p-T451,T461,S440,S441,S446-CLOCK:CBP:MLL1:NR1D1 gene = complex of 2 p-S90,Ac-K538-BMAL1:p-T451,T461,S440,S441,S446-CLOCK, CREBBP, NR1D1 gene, KMT2A
  p-S90,Ac-K538-BMAL1:p-T451,T461,S440,S441,S446-CLOCK:RORA gene = complex of p-S90,Ac-K538-BMAL1:p-T451,T461,S440,S441,S446-CLOCK, RORA gene
  CoA = coenzyme A(4-)

Members (11): BMAL1, CLOCK, CREBBP, CRY1, CRY2, KMT2A, NR1D1, PER1, PER2, PER3, RORA